# oxamate amidohydrolase
KEGG reaction R11617

Equation:
Oxamate + H2O <=> Oxalate + Ammonia

Compounds:
  H2O (C00001, H2O)
  Ammonia (C00014, NH3)
  Oxalate (C00209, C2H2O4)
  Oxamate (C01444, C2H3NO3)

Pathways:
  Purine metabolism (map00230)
  Metabolic pathways (map01100)
  Microbial metabolism in diverse environments (map01120)

Enzymes:
  oxamate amidohydrolase (EC 3.5.1.126)

Orthologs:
  oxamate amidohydrolase (hpxW, K22602)

Cross-references:
  RHEA: 51515
